dlp
Organism: Drosophila melanogaster

Receptors in cell-cell communication lists:
1. dally (Division abnormally delayed protein): listed by FlyPhoneDB, FlyPhoneDB2; WNT signaling pathway; high rank; annotation
2. Lar (Tyrosine-protein phosphatase Lar): listed by FlyPhoneDB2; other; high rank; annotation